MNXR189347: purine:H+ symport

Reaction: PMF (MNXM01) [side 1] + 7H-purine (MNXM1102325) [side 1] = PMF (MNXM01) [side 2] + 7H-purine (MNXM1102325) [side 2]
Mass and charge balanced. Transport between compartments.
Compounds:
- PMF (MNXM01; mnx:PMF), H, charge 1, SMILES [H+]
- 7H-purine (MNXM1102325; chebi:17258), C5H4N4, charge 0, SMILES C1=NC=NC2=C1NC=N2

The same reaction in each source database:
- MetaCyc TRANS-RXN-195 (purine:H+ symport): purine [outside] + H+ [outside] => purine [inside] + H+ [inside]
- ModelSEED rxn27354 (TRANS-RXN-195.ce): H+ [outside] + Purine [outside] = H+ [inside] + Purine [inside]
